Reaction: diphosphate (MNXM11) + AMP (MNXM728294) + Selenomethionyl-tRNA(Met) (MNXM740531) = L-selenomethionine (MNXM1676) + ATP (MNXM3) + elongator tRNAMet (MNXM90882)
Not balanced or not checked.
Compounds:
- diphosphate (MNXM11; chebi:33019), HO7P2, charge -3, SMILES [H]OP(=O)([O-])OP(=O)([O-])[O-]
- AMP (MNXM728294; chebi:456215), C10H12N5O7P, charge -2, SMILES NC1=NC=NC2=C1N=CN2[C@@H]1O[C@H](COP(=O)([O-])[O-])[C@@H](O)[C@H]1O
- Selenomethionyl-tRNA(Met) (MNXM740531; keggC:C05336), C25H38N6O17P2Se*2, charge 0, SMILES [*][C@@H]1O[C@H](CO)[C@@H](OP(=O)(O)OC[C@H]2O[C@@H]([*])[C@H](O)[C@@H]2OP(=O)(O)OC[C@H]2O[C@@H](N3C=NC4=C3N=CN=C4N)[C@H](OC(=O)[C@@H](N)CC[Se]C)[C@@H]2O)[C@H]1O
- L-selenomethionine (MNXM1676; chebi:62621), C5H11NO2Se, charge 0, SMILES C[Se]CC[C@H]([NH3+])C(=O)[O-]
- ATP (MNXM3; chebi:30616), C10H12N5O13P3, charge -4, SMILES NC1=NC=NC2=C1N=CN2[C@@H]1O[C@H](COP(=O)([O-])OP(=O)([O-])OP(=O)([O-])[O-])[C@@H](O)[C@H]1O
- elongator tRNAMet (MNXM90882; metacycM:Elongation-tRNAMet), C28H34N11O21P3*, charge -3, SMILES [*]OP(=O)([O-])OC[C@H]1O[C@@H](N2C=CC(N)=NC2=O)[C@H](O)[C@@H]1OP(=O)([O-])OC[C@H]1O[C@@H](N2C=CC(N)=NC2=O)[C@H](O)[C@@H]1OP(=O)([O-])OC[C@H]1O[C@@H](N2C=NC3=C(N)N=CN=C32)[C@H](O)[C@@H]1O

The same reaction in each source database:
- KEGG: ATP + L-Selenomethionine + tRNA(Met) <=> AMP + Diphosphate + Selenomethionyl-tRNA(Met)

Names: selenomethionine:tRNAMet ligase (AMP-forming); methionine--tRNA ligase
EC numbers: 6.1.1.10 (methionine--tRNA ligase)
Source identifiers: KEGG R04773
MetaNetX MNXR148972
